Pathway figure: BBR and its derivatives are involved in endoplasmic reticulum stress mechanisms
Paper: Berberine and its derivatives: mechanisms of action in myocardial vascular endothelial injury - a review. Wenhui Zhang, et al. Front Pharmacol. 2025;16(NA). PMC11914797, F1

Caption: BBR and its derivatives are involved in endoplasmic reticulum stress mechanisms. They influence the endoplasmic reticulum stress by acting on the PERK, ATF6, IRE1, and CHOP pathways; sharp arrows (→) indicate stimulation, and blunt arrows (⊥) indicate inhibition. The figure was drawn using Figdraw
